precorrin-2 dehydrogenase (EC 1.3.1.76): catalytic mechanism

Biosynthesis of the sirohaem cofactor is completed by Met8p, by a beta-NAD+-dependent dehydrogenation of precorrin-2 to produce sirohydrochlorin, followed by ferrochelation to generate sirohaem. Met8p has a similar role in cobalamin biosynthesis.
Reference protein: Siroheme biosynthesis protein MET8, MET8 (P15807) of Saccharomyces cerevisiae (strain ATCC 204508 / S288c) (Baker's yeast)
Reaction: NAD(1-) (CHEBI:57540) + precorrin-2(7-) (CHEBI:58827) => 2 hydron (CHEBI:15378) + NADH(2-) (CHEBI:57945) + sirohydrochlorin(8-) (CHEBI:58351)

Mechanism proposal 1 (rating 3 of 3): NAD-dependent dehydrogenation occurs by Asp 141 functioning as a catalytic general base to abstract a proton from the pyrrole nitrogen of ring C with concomitant hydride transfer from the prochiral bridge carbon to the nicotinamide ring of NAD. During ferrochelation Asp 141 again acts as a general base to remove additional protons from the pyrrole nitrogens during metal ion insertion.
Step 1. Asp141 acts as a general base to deprotonate the pyrrole nitrogen of ring C of the substrate. This is accompanied by hydride transfer from the prochiral bridge carbon to NAD, forming the product and NADH.
Step 2. In an inferred step Asp141 is deprotonated to regenerate the native state of the enzyme.
Chemical components: inferred reaction step, overall product formed, native state of enzyme regenerated, hydride transfer, aromatic bimolecular nucleophilic addition, cofactor used, overall reactant used, proton transfer
References: Production of cobalamin and sirohaem in Bacillus megaterium: an investigation into the role of the branchpoint chelatases sirohydrochlorin ferrochelatase (SirB) and sirohydrochlorin cobalt chelatase (CbiX). (PMID:12196147); The structure of Saccharomyces cerevisiae Met8p, a bifunctional dehydrogenase and ferrochelatase (PMID:11980703)

Catalytic residues:
- Asp141 (Asp141 in PDB 1kyq chain A, CATH 3.40.50.720): proton acceptor, proton donor
